Carcinogens
organism not stated, Comparative Toxicogenomics Database, MeSH D002273

Effects on cell and tissue processes:
- [Limonene results in increased detoxification] which results in increased metabolism of Carcinogens (PMID 10082788)
